One subsystem of STM_v1_0, a genome-scale metabolic model of Salmonella enterica subsp. enterica serovar Typhimurium str. LT2: 1 reaction.

reaction | equation | compartment | EC | gene rule | PMID
L-gulonate reductase | L-gulonate + 2 Nicotinamide adenine dinucleotide -> D-Fructuronate + 2 Nicotinamide adenine dinucleotide - reduced | cytosol | 1.1.1.380 | - | -

Subsystem: Alternate carbon metabolism